raspberry ketone biosynthesis

Organisms with evidence: Polygonum cuspidatum, Rheum palmatum, Rubus idaeus
Source: MetaCyc

Identifier: PWY-5393
Pathway class: Polyketide Biosynthesis
Expected taxonomic range: Eukaryota
Expected taxonomic range: Eukaryota
References: PMID 11389739, 12724310, 15026059, 16637681, 10554227, 10552430, 16478225, 15898497, 18998157, 16593321, 15862604, 12514017

Summary:
General Background

Raspberry ketone (4-hydroxybutanone) is the key metabolite among 230 volatile compounds that determine the bouquet of raspberry. In contrast to the complex nature of other aromas that alter rapidly if the composition of their multiple compounds is not maintained, raspberry ketone is the single dominant volatile that defines raspberry aroma [PMID 16478225]. Although it occurs only in low concentrations (between 1 to 17 μg/100g FW [BorejszaWysocki92]) raspberry ketone and its glucosidic derivatives [Pabst90] have been found across the plant kingdom [PMID 10552430] as well as in fungi [PMID 12514017] and insects [PMID 16593321].

Raspberry ketone acts as olfactory stimulant [PMID 15898497], exerts anti-obese actions, alters lipid metabolism [PMID 15862604, 16637681] and shows growth inhibition and antifeedant activity [PMID 15026059].

Raspberry ketone is a sought-after aroma that is widely used in the food industry for flavor of beverages and dairy products. The natural product, unlike synthetic adulterations, increases appeal and value for commercial purposes [PMID 10554227]. Because the low natural occurrence in plants it may cost up to $10.000/kg [PMID 12514017].

About This Pathway

The pathway for raspberry ketone biosynthesis is a short sequence of two enzymatic conversions. Benzalacetone synthase (BST), a chalcone synthase-like enzyme, catalyzes the one-step decarboxylative condensation of p-coumaroyl-CoA and malonyl-CoA to p-hydroxybenzalacetone. This step is considered rate-limiting. The enzyme has been isolated, cloned and characterized [PMID 15026059, 11389739, 12724310] and found to be different from the closely related chalcone synthase (CHS) and stilbene synthase (STS).

The polyketide type III synthase (PKS III) from Polygonum cuspidatum represents yet another type in the PKS type III superfamily. In contrast to almost all PKS III proteins which have 1 intron in their gene structure [Schroder97], the PKS III encoded by PKS2 from Polygonum has 3 introns. Moreover, the highly conserved L-phenylalanine 'gatekeeper' residues Phe215 and Phe265 in the active site of PKS IIIs were replaced by L-leucine and L-cysteine in PKS2. Interestingly, the PKS2 encoded protein shows a different substrate specificity in dependence on the pH conditions, at physiological normal pH (6.5-8.5) the recombinant enzyme acted as p-coumaryltriacetic lactone synthase (CTAS) forming predominantly p-coumaroyltriacetate and p-coumaroyltriacetic acid lactone (see resveratrol biosynthesis). In contrast to that, at a higher pH of 9.0-9.5, the PKS2 mainly catalyzed the formation of 4-hydroxybenzalacetone| after only one round of condensation, hence acting as benzalacetone synthase (BAS) (this pathway) [PMID 18998157].

The second step in the pathway converts p-hydroxyacetone to raspberry ketone (p-hydroxybutanone). The NADPH-dependent enzyme activity that reduces the double bond in the side chain of p-hydroxybenzalacetone has been found in crude extracts of raspberry berries and cell cultures [BorejszaWysocki94]. However, the cloning and enzymatic characterization of this enzyme remains to be accomplished.

Reactions in order:
1. H+ + (E)-4-coumaroyl-CoA + malonyl-CoA + H2O => 4-hydroxybenzalacetone + 2 CO2 + 2 coenzyme A (EC 2.3.1.212; RXN-8458)
   enzyme: 4-hydroxybenzalacetone synthase [Rubus idaeus], encoded by PKS4 (B0LDU5)
   enzyme: benzalacetone synthase, gene not recorded (protein BAS subunit); activated by 2-mercaptoethanol; inhibited by glutathione
   enzyme: benzalacetone synthase [Polygonum cuspidatum], encoded by PKS2 (A9YWN4)
   enzyme: benzalacetone synthase, gene not recorded (protein BAS subunit)
   enzyme: benzalacetone synthase [Rheum palmatum], encoded by BAS
2. H+ + 4-hydroxybenzalacetone + NADPH => 4-hydroxyphenylbutan-2-one + NADP+ (EC 1.3.1.-; RXN-8459)
   enzyme: benzalacetone reductase, gene not recorded

Genes (3): PKS4, PKS2, BAS
